12-Demethyl-11,12-dehydropaspaline + Oxygen + NADPH + H+ <=> beta-PC-M6 + NADP+ + H2O
KEGG reaction R10357

Equation
12-Demethyl-11,12-dehydropaspaline + Oxygen + NADPH + H+ <=> beta-PC-M6 + NADP+ + H2O

Compounds
* H2O (C00001, H2O)
* NADPH (C00005, C21H30N7O17P3)
* NADP+ (C00006, C21H29N7O17P3)
* Oxygen (C00007, O2)
* H+ (C00080, H)
* 12-Demethyl-11,12-dehydropaspaline (C20534, C27H35NO2)
* beta-PC-M6 (C20535, C27H35NO3)

Substrate-product pairs
* NADPH / NADP+ (RC00001)
* 12-Demethyl-11,12-dehydropaspaline / beta-PC-M6 (RC00524)

Pathways
* Indole diterpene alkaloid biosynthesis (map00403)
* Biosynthesis of secondary metabolites (map01110)

Enzymes
* (EC 1.14.13.-)

Orthologs
* cytochrome P450 monooxygenase (PAXP, ATMP, K18388)

Comment
* cytochrome P450
